Drug: Amflutizole (USAN/INN)
KEGG drug D02896

[Properties]
  Formula: C11H7F3N2O2S
  Exact mass: 288.0180
  Mol weight: 288.25

[Efficacy]
  Gout suppressant, Xanthine oxidase inhibitor

[Targets]
  XDH

[Pathways of the targets]
  Purine metabolism (hsa00230)
  Peroxisome (hsa04146)

[Class]
  Musculo-skeletal system agent
  DG03130  Xanthin oxidase inhibitor

[Classification]
  Drug groups > Musculo-skeletal system agent > DG03130  Xanthin oxidase inhibitor
  Target-based classification of drugs > Enzymes > Oxidoreductases (EC1) > Xanthine dehydrogenase/oxidase > XDH

[Cross-references]
  CAS: 82114-19-0
  PubChem: 17397053
  LigandBox: D02896
  NIKKAJI: J32.852I
